SHARPIN: pathway-derived functional interactions
Reactome functional interaction network. Organism: Homo sapiens.

- SHARPIN acts on [activation, catalysis, inhibition, same complex, shared input] CYLD.
- SHARPIN acts on [activation, same complex, shared input] OPTN.
- SHARPIN acts on [activation] RACK1.
- SHARPIN acts on and is acted on by [activation, catalysis, same complex, shared input] SPATA2.
- SHARPIN acts on and is acted on by [catalysis, same complex, same reaction, shared input] RIPK1, TNF, TNFRSF1A, TRADD, TRAF2.
- SHARPIN acts on and is acted on by [catalysis, same complex, shared input] BIRC2, BIRC3, RBCK1, RNF31.
- SHARPIN acts on and is inhibited (-) by [activation, inhibition] TNFAIP3.
- SHARPIN is functionally linked, without direction, to [activation, inhibition, same complex, shared input] CHUK, IKBKB, IKBKG.
- SHARPIN is functionally linked, without direction, to [catalysis, inhibition, same complex, shared input] RPS27A, UBA52, UBB, UBC, UBE2L3.
- SHARPIN is functionally linked, without direction, to [same complex, shared input] CFLAR, IKBKE, MAP3K7, OTULIN, SHANK1, SHANK2, SHANK3, TAB1, TAB2, TAB3, TBK1.
- SHARPIN is functionally linked, without direction, to [same reaction] MIB2.